Reaction: premithramycin-B,NADPH:oxygen oxidoreductase
KEGG reaction R09353

Equation:
Premithramycin B + NADPH + H+ + Oxygen <=> Mithramycin DK + NADP+ + CO2

Compounds:
NADPH (C00005, C21H30N7O17P3)
NADP+ (C00006, C21H29N7O17P3)
Oxygen (C00007, O2)
CO2 (C00011, CO2)
H+ (C00080, H)
Premithramycin B (C12388, C53H72O24)
Mithramycin DK (C18711, C52H74O24)

Substrate-product pairs:
NADPH / NADP+ (RC00001)
Premithramycin B / Mithramycin DK (RC02490)

Pathways:
Biosynthesis of type II polyketide products (map01057)
Metabolic pathways (map01100)
Biosynthesis of secondary metabolites (map01110)

Modules:
Mithramycin biosynthesis, 4-demethylpremithramycinone => mithramycin (M00782)

Enzymes:
(EC 1.14.13.-)

Orthologs:
monooxygenase (mtmOIV, K15966)

Comment:
Baeyer-Villiger monooxygenase
